ATP-binding cassette subfamily C (CFTR/MRP) member 8
KEGG ortholog K05032
Symbol: ABCC8, SUR1

[Pathways]
* ABC transporters (map02010)
* map04900 (map04900)
* Insulin secretion (map04911)
* Type II diabetes mellitus (map04930)

[Diseases]
* Type 2 diabetes mellitus (H00409)
* Maturity onset diabetes of the young (MODY) (H00410)
* Permanent neonatal diabetes mellitus (H00512)
* Transient neonatal diabetes mellitus (H00513)
* Familial hyperinsulinemic hypoglycemia (H01267)

[Functional classification]
* KEGG Orthology (KO) > Brite Hierarchies > Protein families: signaling and cellular processes > Transporters
* Transporters > ABC transporters, eukaryotic type > ABCC (CFTR/MRP) subfamily > ABCC8, 9 subgroups

[Genes in model organisms]
* Homo sapiens (human): ABCC8
* Mus musculus (house mouse): Abcc8
* Rattus norvegicus (rat): Abcc8
* Danio rerio (zebrafish): abcc8b, abcc8

[Cross-references]
* TC: 3.A.1.208.4

[References]
* Aittoniemi J et al. Review. SUR1: a unique ATP-binding cassette protein that functions as an ion channel regulator. Philos Trans R Soc Lond B Biol Sci 364:257-67 (2009) doi:10.1098/rstb.2008.0142
* Aguilar-Bryan L et al. Cloning of the beta cell high-affinity sulfonylurea receptor: a regulator of insulin secretion. Science 268:423-6 (1995) PMID:7716547
